FANCG: pathway-derived functional interactions
Reactome functional interaction network. Organism: Homo sapiens.

- FANCG acts on [activation, same complex, same reaction, shared input] FANCD2.
- FANCG acts on [activation, same complex, shared input] FANCI.
- FANCG acts on [catalysis, same complex, shared input] RPS27A, UBA52, UBB, UBC.
- FANCG inhibits (-) and is acted on by [activation, inhibition] ILF3, PRKRA.
- FANCG is acted on by [activation, same complex, shared input] ATR, ATRIP, CENPS, EIF2AK2, FAAP24, FANCM, RPA1, RPA2.
- FANCG is acted on by [activation] BARD1, BRCA1, CHEK1, HUS1, RAD1, RAD17, RAD9A, RFC2, RFC3, RFC4, RFC5, TOPBP1.
- FANCG is functionally linked, without direction, to [catalysis, inhibition] USP1, WDR48.
- FANCG is functionally linked, without direction, to [same complex, shared input] BLM, BRCA2, CENPX, DCLRE1A, EME1, ERCC1, ERCC4, FAAP100, FAAP20, FAN1, FANCA, FANCB, FANCC, FANCE, FANCF, FANCL, MUS81, POLN, RMI1, RPA3, SLX1A, SLX4, TOP3A, UBE2T, XRCC3.
- FANCG is functionally linked, without direction, to [same complex] HES1, HSPA1B, HSPA8.
- FANCG is functionally linked, without direction, to [same reaction] ADAR, DNAJC3, DUS2, NCK1, NPM1, SPHK1, STAT1, STAT3, TARBP2.